Cntnap2-Kcnab2 complex
Organism: Rattus norvegicus
Source: CORUM 5.0

Subunits:
- Cntnap2
- Kcnab2